# Transferred to 2.4.2.39
EC 2.4.1.169
Class: Transferases > Glycosyltransferases > Hexosyltransferases

[Comment]
  Transferred entry: xyloglucan 6-xylosyltransferase. Now EC 2.4.2.39, xyloglucan 6-xylosyltransferase

[History]
  EC 2.4.1.169 created 1989, deleted 2003
